Caption: Chronic Stress and Intracellular Glucocorticoid Signaling within Immune Cell.Figure has been modified from original pathway template.GC = glucocorticoid; GR = glucocorticoid receptor; 11-β-HSD-1/2 = enzyme that converts GC from an active to inactive form in the cytoplasm; HSP70/90, FKBP5, P23 = proteins that reduce binding affinity to GCs when associated with the GR; SRC1 = steroid receptor coactivator protein; IκB = inhibitory proten that sequesters NFκB in the cytoplasm; AP-1/NFκB = Activator protein-1/nuclear factor kappa-light-chain-enhancer of activated B cells, pro-inflammatory transcription factors; CREB = cyclic adenosine monophosphate (cAMP) response element binding protein, a transcription factor important in immune signaling; GRE/simple GRE = GR response element, promotes gene transcription; nGRE = negatively regulated GRE, largley inhibits gene transcription; Tethering = a GR transcription mechanism in which two GRs dimerize; Composite = a GR transcription mechanism in which two GRs dimerize together with an another transcription factor (TF); CBP/p300 = CREB-binding protein, a transcription co-activator; PCAF = a histone acetyltransferase, promotes transcriptional activation; histone acetylation = a dynamic gene regulation mechanism that allows transcription factors access to gene transcripts that are tightly packed within structural units; AC = acetylation; DNA = deoxyribonucleic acid; mRNA = messenger ribonucleic acid, the genetic message to encode proteins; lightning bolt = alterations in GR signaling as a consequence of chronic stressRefs: ; ; ;
Paper: Glucocorticoid Resistance and β2-Adrenergic Receptor Signaling Pathways Promote Peripheral Pro-Inflammatory Conditions Associated with Chronic Psychological Stress: A Systematic Review Across Species. Catherine P. Walsh, et al. Neurosci Biobehav Rev. ;128:117-135. PMC8556675, F2
Pathway figure: Glucocorticoid Resistance and B2-Adrenergic Receptor Signaling Pathways Promote Peripheral Pro-Inflammatory Conditions Associated with Chronic Psychological Stress: A Systematic Review Across Species
